Organism: Caenorhabditis elegans

Receptors in cell-cell communication lists:
1. daf-2 (Insulin-like receptor): listed by Armingol 2022; Insulin signaling; secreted; ILP to IGFR; literature supported

Ligand: ins-16